# KRTAP4-5
Organism: Homo sapiens
Identifier: Q9BYR2
Protein name: Keratin-associated protein 4-5

Regulation collected from pathway and interaction resources:
E2F4 (Transcription factor E2F4) regulates transcription of KRTAP4-5 [HTRIdb; PMID 17531812]
Binding partners, no direction known: CRCT1 [HuRI, IntAct; PMID 32296183]; LCE2C [HuRI, IntAct; PMID 32296183]; LCE3C [HuRI, IntAct; PMID 32296183]

Intercellular roles and location: intracellular